pectoral fin development enabled by prdm1a Drer
GO-CAM causal activity model. Organism: Danio rerio.

Activities:
1. activity of prdm1a [PMID 37083955]
   is causally upstream of or within pectoral fin development [PMID 37083955]

Gene products: prdm1a